birc5b (ZFIN:ZDB-GENE-030826-2)
GO-CAM causal activity model. Organism: Danio rerio.

Annotated activities:
- birc5b acts causally upstream of or within meiotic chromosome segregation [PMID 23637620]
- birc5b acts causally upstream of or within positive regulation of angiogenesis [PMID 19323830]
- birc5b acts causally upstream of or within heart development [PMID 19323830]
- birc5b acts causally upstream of or within mitotic spindle assembly [PMID 23637620]
- birc5b acts causally upstream of or within regulation of neuron apoptotic process [PMID 21546908]
- birc5b acts causally upstream of or within mitotic metaphase chromosome alignment [PMID 23637620]
- birc5b acts causally upstream of or within negative regulation of apoptotic process [PMID 19151781]
- birc5b acts causally upstream of or within vasculogenesis [PMID 19323830]
- birc5b acts causally upstream of or within spindle assembly involved in female meiosis II [PMID 23637620]
- birc5b acts causally upstream of or within meiotic metaphase chromosome alignment [PMID 23637620]
- birc5b acts causally upstream of or within neuron differentiation [PMID 21546908]
- birc5b acts causally upstream of or within neurogenesis [PMID 19323830]
- birc5b acts causally upstream of or within astral microtubule organization [PMID 23637620]